Pathway figure: Comparison of gene expression changes in human bladder cancer and our mouse model based on KEGG pathway analysis
Paper: Aneuploidy, oncogene amplification and epithelial to mesenchymal transition define spontaneous transformation of murine epithelial cells. Hesed M. Padilla-Nash, et al. Carcinogenesis. 2013 Aug;34(8):1929-1939. PMC3731808, F6
Automatic matches of the figure's words to Homo sapiens gene names (unchecked): KRAS, FGFR3, HRAS, MAP2K2, MYC, CDKN2B, CDKN2A, CCND1, MDM2, CDK4, CDKN1A, RB1, VEGFA, EREG, MMP3, MMP11, EGF, THBS1, DSP, CDH1, CLDN8

Caption: Comparison of gene expression changes in human bladder cancer and our mouse model based on KEGG pathway analysis. The information derived from the gene expression analysis of the transformed bladder cell lines has been superimposed onto the human KEGG pathway display. Red border, genes upregulated in human; green border, genes downregulated. Pink boxes, genes upregulated in mouse; green boxes, genes downregulated in mouse. No shading, no change in expression of this gene in mouse; gray shading, gene was not on the array. The majority of genes deregulated in human bladder cancer is also deregulated in the mouse model for bladder cancer (Myc, Mdm2, Ccnd1, Cdkn2a/b, Rb1, etc.) and followed the same directionality as the human genes.
